Ortholog: autophagy-related protein 16-1
KEGG ortholog K17890
Symbol: ATG16L1

Pathways
  Autophagy - other (map04136)
  Autophagy - yeast (map04138)
  Autophagy - animal (map04140)
  Phagosome (map04145)
  NOD-like receptor signaling pathway (map04621)
  Shigellosis (map05131)

Diseases
  Crohn disease (H00286)
  Inflammatory bowel disease (IBD) (H01227)

Functional classification
  KEGG Orthology (KO) > Brite Hierarchies > Protein families: genetic information processing > Membrane trafficking
  KEGG Orthology (KO) > Brite Hierarchies > Protein families: genetic information processing > Mitochondrial biogenesis
  Membrane trafficking > Autophagy > Autophagosome formation proteins > Atg12 conjugation proteins
  Membrane trafficking > Others > Specific organelles associated proteins > Auto phagosome
  Mitochondrial biogenesis > Mitochondrial quality control factors > Mitophagy factors > Autophagy-related proteins

Genes in model organisms
  Homo sapiens (human): ATG16L1
  Mus musculus (house mouse): Atg16l1
  Drosophila melanogaster (fruit fly): Atg16
  Caenorhabditis elegans (nematode): atg-16.1, atg-16.2
  Arabidopsis thaliana (thale cress): AT5G50230
  Rattus norvegicus (rat): Atg16l1
  Danio rerio (zebrafish): atg16l1
  Oryza sativa japonica (Japanese rice): 4334090

References
  Boada-Romero E et al. TMEM59 defines a novel ATG16L1-binding motif that promotes local activation of LC3. EMBO J 32:566-82 (2013) doi:10.1038/emboj.2013.8
  Zheng H et al. Cloning and analysis of human Apg16L. DNA Seq 15:303-5 (2004) doi:10.1080/10425170400004104
